# SELP
Type: protein
Organism: Homo sapiens
Identifier: P16109
Protein name: P-selectin

Curated causal relations that act on it:
- NBEAL2 (Neurobeachin-like protein 2) up-regulates SELP (indirect).
  Evidence (PMID 28082341; Homo sapiens, blood platelet): Recent in vitro megakaryopoiesis studies using HSCs from GPS patients with NBEAL2 mutations showed normal MK differentiation with defective proplatelet formation and reduced α-granule proteins such as von Willebrand factor (VWF), thrombospondin and P-selectin.
- SELPLG (P-selectin glycoprotein ligand 1) up-regulates SELP by binding.
  Evidence (PMID 9129046; Homo sapiens, neutrophil, breast cancer cell, lung cancer cell, ovary): The major ligand for p-selectin on leukocytes is p-selectin glycoprotein ligand-1 (PSGL-1)
  Evidence (PMID 23994464; Homo sapiens, neutrophil): This steady-state rolling is primarily mediated by the interaction of endothelial P-selectins with their neutrophil glycoprotein counterreceptors, primarily PSGL-1.